Ins2 (MGI:MGI:96573)
Organism: Mus musculus
Type: Gene Ontology causal activity model

Annotated activities:
- Ins2 acts causally upstream of or within positive regulation of ERK1 and ERK2 cascade (input Mapk3; input Mapk1) [PMID 12059784]
- Ins2 acts causally upstream of or within regulation of phosphorylation [PMID 12059784]
- Ins2 acts causally upstream of or within myotube differentiation [PMID 15282335]
- Ins2 acts causally upstream of or within D-glucose transmembrane transport [PMID 12297296]
- Ins2 acts causally upstream of or within positive regulation of phosphatidylinositol 3-kinase/protein kinase B signal transduction [PMID 11375348]
- Ins2 acts causally upstream of or within glucose metabolic process [PMID 11854325]
- Ins2 acts causally upstream of or within ER overload response [PMID 11854325]
- Ins2 acts causally upstream of or within insulin receptor signaling pathway [PMID 12805218]
- Ins2 acts causally upstream of or within intrinsic apoptotic signaling pathway in response to endoplasmic reticulum stress [PMID 11854325]
- Ins2 acts causally upstream of or within regulation of protein binding [PMID 9507006]
- Ins2 acts causally upstream of or within positive regulation of peptidyl-tyrosine phosphorylation (input Irs2) [PMID 23775122]
- Ins2 acts causally upstream of or within glucose homeostasis [PMID 23274896]
- Ins2 acts causally upstream of or within regulation of gene expression [PMID 19293336]
- Ins2 acts causally upstream of or within lipid catabolic process [PMID 12805218]
- Ins2 acts causally upstream of or within myoblast fusion [PMID 15282335]
- Ins2 acts causally upstream of or within negative regulation of transcription by RNA polymerase II (input G6pc1) [PMID 9689059]
Other statements:
- Ins2 (located in cytoplasm (part of pancreas; part of type B pancreatic cell)) [PMID 15793245]
- Ins2 (located in cytosol) [PMID 21828338]
- Ins2 (located in nucleus) [PMID 12488434]
- Ins2 (located in secretory granule) [PMID 15788565]
- Ins2 (part of sno(s)RNA-containing ribonucleoprotein complex) [PMID 12488434]